Cpeb3 (MGI:MGI:2443075)
GO-CAM causal activity model. Organism: Mus musculus.

Annotated activities:
- Cpeb3 has RNA binding; input Gria2 [direct assay: PMID 17024188]
- Cpeb3 acts causally upstream of or within negative regulation of translation [mutant phenotype: PMID 17024188]
Other statements:
- Cpeb3 (located in synapse (part of CNS neuron (sensu Vertebrata); part of hippocampus)) [direct assay: PMID 17024188]
- Cpeb3 (located in synapse (part of cerebellum; part of interneuron)) [direct assay: PMID 17024188]
- Cpeb3 (located in synapse (part of main olfactory bulb mitral cell layer)) [direct assay: PMID 17024188]